SLC6A4: pathway-derived functional interactions
Reactome functional interaction network. Organism: Homo sapiens.

- SLC6A4 is acted on by [expression control] TFAP2A.